Ctnnb1: innate immunity interactions
Curated in InnateDB. Organism: Mus musculus.

- Ctnna3 physically associates with Ctnnb1 (physical association; Ctnna3 DNA). anti bait coimmunoprecipitation, testis, PMID 11590244